MNXR198070: reaction in the MetaNetX namespace

Reaction: 4-nitro-6-oxohepta-2,4-dienedioate (MNXM1372149) + H(+) (MNXM1) = 5-nitrosalicylate (MNXM5019) + O2 (MNXM735438)
Mass and charge balanced.

The same reaction in each source database:
- MetaCyc RXN-14253: 5-nitrosalicylate + dioxygen => 4-nitro-6-oxohepta-2,4-dienedioate + H+
